TDRD9 (Homo sapiens): relations recorded in Comparative Toxicogenomics Database
Pathway Commons computed the links between genes from records about chemicals. Many just mean that two genes share a chemical or a treatment in the cited papers.

TDRD9 is affected by (-)-demecolcine [PMID 23649840]; 2,2',5,5'-tetrachlorobiphenyl [PMID 36804509]; Aflatoxin B2 alpha [PMID 30157460]; Arsenic [PMID 25304211]; CGP 52608 [PMID 28238834]; N(alpha)-methyl-L-tryptophan [PMID 31054353]; S-(1,2-dichlorovinyl)-L-cysteine [PMID 35811015]; Vincristine [PMID 23649840]; benzo[a]pyrene [PMID 20064835, 27901495, 30157460]; benzo[e]pyrene [PMID 30157460]; bisphenol A [PMID 31601247]; dexamethasone [PMID 25136773]; ethyl methanesulfonate [PMID 23649840]; formaldehyde [PMID 23649840]; lipopolysaccharide [PMID 35811015]; methapyrilene [PMID 30157460]; methyl methanesulfonate [PMID 23649840]; silicon dioxide [PMID 23806026]; sodium arsenite [PMID 29301061]; valproic acid [PMID 29154799].
TDRD9 is in a complex with RORA.